One subsystem of iCN718, a genome-scale metabolic model of Acinetobacter baumannii AYE: 11 reactions and 10 genes.

1. 3-methyl-2-oxobutanoate hydroxymethyltransferase, EC 2.1.2.11
   3-Methyl-2-oxobutanoate + H2O + 5,10-Methylenetetrahydrofolate → 2-Dehydropantoate + 5,6,7,8-Tetrahydrofolate  (cytosol)
   Genes: ABAYE_RS15835
   Rhea 11824, 11827; KEGG R01226; MetaNetX MNXR101702

2. 2-dehydropantoate 2-reductase, EC 1.1.1.169
   2-Dehydropantoate + H+ + NADPH → NADP+ + (R)-Pantoate  (cytosol)
   Genes: ABAYE_RS16130
   Rhea 16233, 16234; KEGG R02472; MetaNetX MNXR97779

3. Pantoate---beta-alanine ligase, EC 6.3.2.1
   Beta-Alanine + ATP C10H12N5O13P3 + (R)-Pantoate → AMP C10H12N5O7P + 2 H+ + (R)-Pantothenate + Diphosphate  (cytosol)
   Genes: ABAYE_RS15830
   Rhea 10914, 10913; KEGG R02473; MetaNetX MNXR102345

4. Pantothenate kinase, EC 2.7.1.33
   ATP C10H12N5O13P3 + (R)-Pantothenate → D-4'-Phosphopantothenate + ADP C10H12N5O10P2 + H+  (cytosol)
   Genes: ABAYE_RS15035
   Rhea 16376, 16375; KEGG R03018; MetaNetX MNXR103050

5. Phosphopantothenate-cysteine ligase, EC 6.3.2.5
   D-4'-Phosphopantothenate + CTP C9H12N3O14P3 + L-Cysteine → N-((R)-4-Phosphopantothenoyl)-L-cysteine + CMP C9H12N3O8P + H+ + Diphosphate  (cytosol)
   Genes: ABAYE_RS03170
   Rhea 19399, 19400; KEGG R04231; MetaNetX MNXR103119

6. Phosphopantothenoylcysteine decarboxylase, EC 4.1.1.36
   N-((R)-4-Phosphopantothenoyl)-L-cysteine + H+ → CO2 + Pantetheine 4'-phosphate  (cytosol)
   Genes: ABAYE_RS03170
   Rhea 16793, 16796; KEGG R03269; MetaNetX MNXR103098

7. Pantetheine-phosphate adenylyltransferase, EC 2.7.7.3
   ATP C10H12N5O13P3 + H+ + Pantetheine 4'-phosphate → Dephospho-CoA + Diphosphate  (cytosol)
   Genes: ABAYE_RS14785
   Rhea 19803, 19802; KEGG R03035; MetaNetX MNXR95892

8. Dephospho-CoA kinase, EC 2.7.1.24
   ATP C10H12N5O13P3 + Dephospho-CoA → ADP C10H12N5O10P2 + CoA + H+  (cytosol)
   Genes: ABAYE_RS17145
   Rhea 18248, 18245; KEGG R00130; MetaNetX MNXR97762

9. ATP:pantothenoyl-L-cysteine 4'-phosphotransferase, EC 2.7.1.33
   ATP C10H12N5O13P3 + N-Pantothenoylcysteine → N-((R)-4-Phosphopantothenoyl)-L-cysteine + ADP C10H12N5O10P2 + H+  (cytosol)
   Genes: ABAYE_RS15035
   KEGG R04391; MetaNetX MNXR95866

10. ATP:pantetheine 4'-phosphotransferase, EC 2.7.1.34, 2.7.1.33
   ATP C10H12N5O13P3 + Pantetheine → ADP C10H12N5O10P2 + H+ + Pantetheine 4'-phosphate  (cytosol)
   Genes: ABAYE_RS15035
   Rhea 22474, 22473; KEGG R02971; MetaNetX MNXR95885

11. Acetolactate synthase, EC 2.2.1.6
   H+ + 2 Pyruvate → (S)-2-Acetolactate + CO2  (cytosol)
   Genes: ABAYE_RS14145 or (ABAYE_RS16135 and ABAYE_RS16140)
   Rhea 25252, 25251; KEGG R00226; MetaNetX MNXR95271

Genes: ABAYE_RS16130, ABAYE_RS15835, ABAYE_RS15830, ABAYE_RS15035, ABAYE_RS03170, ABAYE_RS14785, ABAYE_RS17145, ABAYE_RS14145, ABAYE_RS16135, ABAYE_RS16140

Subsystem: Pantothenate and CoA biosynthesis